Reaction: 29 di-trans,octa-cis-undecaprenyl diphosphate [side 1] + o-antigen Salmonella typhimurium [side 2] = 30 Undecaprenyl diphosphate galactose-rhamnose-mannose-abequose-acetyl [side 2]
Not balanced or not checked. Transport between compartments.
Compounds:
- di-trans,octa-cis-undecaprenyl diphosphate (MNXM1364683; chebi:58405), C55H89O7P2, charge -3, SMILES CC(C)=CCC/C(C)=C/CC/C(C)=C/CC/C(C)=C\CC/C(C)=C\CC/C(C)=C\CC/C(C)=C\CC/C(C)=C\CC/C(C)=C\CC/C(C)=C\CC/C(C)=C\COP(=O)([O-])OP(=O)([O-])[O-]
- o-antigen Salmonella typhimurium (MNXM588342; seedM:cpd29717)
- Undecaprenyl diphosphate galactose-rhamnose-mannose-abequose-acetyl (MNXM146456; biggM:udcpo5)

The same reaction in each source database:
- ModelSEED: 30 Undecaprenyl diphosphate galactose-rhamnose-mannose-abequose-acetyl [inside] = 29 H+ [inside] + 29 Bactoprenyl diphosphate [outside] + o-antigen Salmonella typhimurium [inside]

Names: O-antigen synthesis; OASe2

Source identifiers: ModelSEED rxn30507
MetaNetX MNXR179240
